A scenario is the conversion of a defined substrate into a defined product. Each reaction list is pooled over the scenarios named above it and their alternative paths, so a single conversion may use only some of its reactions.

Scenarios: Aminopentanoate to Glutarate; Lysine to Aminopentanoate
  H2O + NAD + Saccharopine <=> NADH + 2-Oxoglutarate + L-Lysine + H+ (EC 1.5.1.7)
  O2 + L-Lysine => H2O + CO2 + 5-Aminopentanamide (EC 1.13.12.2)
  H2O + 5-Aminopentanamide <=> NH3 + 5-Aminopentanoate (EC 3.5.1.30)
  2-Oxoglutarate + 5-Aminopentanoate <=> L-Glutamate + 5-Oxopentanoate (EC 2.6.1.48)
  H2O + NAD + 5-Oxopentanoate => NADH + 2 H+ + Glutarate (EC 1.2.1.20)
  H2O + NADP + Saccharopine <=> NADPH + 2-Oxoglutarate + L-Lysine + H+ (EC 1.5.1.8)
  L-Lysine <=> D-Lysine (EC 5.1.1.5, 5.1.1.9)
  D-Lysine + 2-Oxo acid <=> 2-Oxo-6-aminocaproate + D-Amino acid (EC 2.6.1.21)
  H2O + NAD + Saccharopine <=> NADH + L-Glutamate + H+ + Allysine (EC 1.5.1.9)
  H2O + NAD + Allysine => NADH + 2 H+ + L-2-Aminoadipate (EC 1.2.1.31)
  H2O + NADP + Saccharopine <=> NADPH + L-Glutamate + H+ + Allysine (EC 1.5.1.10)
  H2O + NADP + Allysine => NADPH + 2 H+ + L-2-Aminoadipate (EC 1.2.1.31)
  L-Lysine <=> L-beta-Lysine (EC 5.4.3.2)
  L-beta-Lysine <=> (3S,5S)-3,5-Diaminocaproate (EC 5.4.3.3)
  L-Lysine + H+ => CO2 + Cadaverine (EC 4.1.1.18)
  NAD + L-Pipecolate <=> NADH + 2 H+ + delta1-Piperideine-2-carboxylate (EC 1.5.1.1, 1.5.1.21)
  NADP + L-Pipecolate <=> NADPH + 2 H+ + delta1-Piperideine-2-carboxylate (EC 1.5.1.1, 1.5.1.21)
  O2 + L-Pipecolate => H2O2 + H+ + delta1-Piperideine-6-L-carboxylate (EC 1.5.3.7)
  H+ + delta1-Piperideine-6-L-carboxylate + FADH2 => FAD + L-Pipecolate (EC 1.5.99.3)

Scenario: Lysine to Aminoadipate (16 paths)
  H2O + NAD + Saccharopine <=> NADH + 2-Oxoglutarate + L-Lysine + H+ (EC 1.5.1.7)
  O2 + L-Lysine => H2O + CO2 + 5-Aminopentanamide (EC 1.13.12.2)
  H2O + 5-Aminopentanamide <=> NH3 + 5-Aminopentanoate (EC 3.5.1.30)
  2-Oxoglutarate + 5-Aminopentanoate <=> L-Glutamate + 5-Oxopentanoate (EC 2.6.1.48)
  H2O + NAD + 5-Oxopentanoate => NADH + 2 H+ + Glutarate (EC 1.2.1.20)
  H2O + NADP + Saccharopine <=> NADPH + 2-Oxoglutarate + L-Lysine + H+ (EC 1.5.1.8)
  L-Lysine <=> D-Lysine (EC 5.1.1.5, 5.1.1.9)
  D-Lysine + 2-Oxo acid <=> 2-Oxo-6-aminocaproate + D-Amino acid (EC 2.6.1.21)
  2-Oxo-6-aminocaproate => H2O + H+ + delta1-Piperideine-2-carboxylate
  NAD + L-Pipecolate <=> NADH + 2 H+ + delta1-Piperideine-2-carboxylate (EC 1.5.1.1, 1.5.1.21)
  NADP + L-Pipecolate <=> NADPH + 2 H+ + delta1-Piperideine-2-carboxylate (EC 1.5.1.1, 1.5.1.21)
  H2O + NAD + Saccharopine <=> NADH + L-Glutamate + H+ + Allysine (EC 1.5.1.9)
  H2O + NAD + Allysine => NADH + 2 H+ + L-2-Aminoadipate (EC 1.2.1.31)
  H2O + NADP + Saccharopine <=> NADPH + L-Glutamate + H+ + Allysine (EC 1.5.1.10)
  H2O + NADP + Allysine => NADPH + 2 H+ + L-2-Aminoadipate (EC 1.2.1.31)
  L-Lysine <=> L-beta-Lysine (EC 5.4.3.2)
  L-beta-Lysine <=> (3S,5S)-3,5-Diaminocaproate (EC 5.4.3.3)
  L-Lysine + H+ => CO2 + Cadaverine (EC 4.1.1.18)
  O2 + L-Pipecolate => H2O2 + H+ + delta1-Piperideine-6-L-carboxylate (EC 1.5.3.7)
  H+ + delta1-Piperideine-6-L-carboxylate + FADH2 => FAD + L-Pipecolate (EC 1.5.99.3)
  H2O + H+ + delta1-Piperideine-6-L-carboxylate <=> Allysine (EC 1.4.1.18)

Name of this SEED subsystem: Lysine degradation